# Syndromic craniosynostoses
KEGG disease H00458
Category: Congenital malformation

Craniosynostosis is the premature fusion of the cranial sutures and secondary distortion of skull shape. Syndromic craniosynostosis typically involves cranial sutures plus central nervous system and extracranial skeletal changes. The genes most frequently mutated are FGFRs.

Genes
- (Pfeiffer) FGFR1 (fibroblast growth factor receptor 1)
- (Apert, Pfeiffer, Crouzon, Jackson-Weiss, Beare-Stevenson, Antley-Bixler) FGFR2 (fibroblast growth factor receptor 2)
- (Muenke) FGFR3 (fibroblast growth factor receptor 3)
- (Saethre-Chotzen) TWIST1 (twist family bHLH transcription factor 1)
- (Antley-Bixler) POR (cytochrome p450 oxidoreductase)
- (Carpenter) RAB23 (RAB23, member RAS oncogene family)
- (Craniofrontonasal) EFNB1 (ephrin B1)
- (Baller-Gerold) RECQL4 (RecQ like helicase 4)

Pathways
- Regulation of actin cytoskeleton (hsa04810)
- Ras signaling pathway (hsa04014)
- PI3K-Akt signaling pathway (hsa04151)
- Rap1 signaling pathway (hsa04015)

Networks
- Cytoskeleton in neurons (nt06541)

Subgroups
- Pfeiffer syndrome
- Apert syndrome
- Crouzon syndrome
- Jackson-Weiss syndrome
- Beare-Stevenson syndrome
- Muenke syndrome
- Saethre-Chotzen syndrome
- Antley-Bixler syndrome
- Carpenter syndrome
- Craniofrontonasal syndrome
- Baller-Gerold syndrome

Classification
- Human diseases in ICD-11 classification > 20 Developmental anomalies > Multiple developmental anomalies or syndromes > LD24  Syndromes with skeletal anomalies as a major feature
- Pathway-based classification of diseases > Cellular process > nt06541  Cytoskeleton in neurons

Cross-references
- ICD-11: LD24.G
- MeSH: D003398

References
- Johnson D and Wilkie AO. Craniosynostosis. Eur J Hum Genet 19:369-76 (2011) doi:10.1038/ejhg.2010.235
- Aleck K. Craniosynostosis syndromes in the genomic era. Semin Pediatr Neurol 11:256-61 (2004) doi:10.1016/j.spen.2004.10.005
- Fitzpatrick DR. Filling in the gaps in cranial suture biology. Nat Genet 45:231-2 (2013) doi:10.1038/ng.2557
- Twigg SR et al. Gain-of-Function Mutations in ZIC1 Are Associated with Coronal Craniosynostosis and Learning Disability. Am J Hum Genet 97:378-88 (2015) doi:10.1016/j.ajhg.2015.07.007
